IFNGR2 (interferon gamma receptor 2 (interferon gamma transducer 1))
Signalling relations curated in SPIKE. Organism: Homo sapiens.

- Member of: Cytokine receptors (family); IFNR - Type II (complex)
- Interacts with: DNAJA3 (IP) [PMID 16713569]; HNF4A [PMID 11368795]